Penciclovir Drug Metabolism Action Pathway (PW144427)

Organism: Homo sapiens
Category: Drug Action

Compounds and other labels in the diagram
Penciclovir